Adverse outcome pathway of PM-induced respiratory toxicity
Adverse outcome pathway 452, AOP-Wiki. Short name: PM-induced respiratory toxicity

Events in order:
1. Molecular initiating event: Non-coding RNA expression profile alteration [molecular level]
2. Key event: Activation of inflammation pathway [cellular level]
3. Key event: Increase, Oxidative Stress [molecular level]
4. Key event: Epithelial Mesenchymal Transition [cellular level]
5. Key event: Fibroblast proliferation and differentiation [cellular level]
6. Key event: Apoptosis [cellular level]
7. Key event: Dysfunctional Autophagy [cellular level]
8. Key event: Pulmonary inflammation [organ level]
9. Key event: Emphysema [organ level]
10. Key event: Airway remodeling [organ level]
11. Adverse outcome: Chronic obstructive pulmonary disease [individual level]

Causal links:
- Non-coding RNA expression profile alteration leads to Activation of inflammation pathway (adjacent)
- Non-coding RNA expression profile alteration leads to Increase, Oxidative Stress (adjacent)
- Non-coding RNA expression profile alteration leads to Epithelial Mesenchymal Transition (adjacent)
- Non-coding RNA expression profile alteration leads to Fibroblast proliferation and differentiation (adjacent)
- Non-coding RNA expression profile alteration leads to Apoptosis (adjacent)
- Non-coding RNA expression profile alteration leads to Dysfunctional Autophagy (adjacent)
- Activation of inflammation pathway leads to Pulmonary inflammation (adjacent)
- Increase, Oxidative Stress leads to Pulmonary inflammation (adjacent)
- Apoptosis leads to Emphysema (adjacent)
- Dysfunctional Autophagy leads to Emphysema (adjacent)
- Epithelial Mesenchymal Transition leads to Airway remodeling (adjacent)
- Fibroblast proliferation and differentiation leads to Airway remodeling (adjacent)
- Pulmonary inflammation leads to Chronic obstructive pulmonary disease (adjacent)
- Emphysema leads to Chronic obstructive pulmonary disease (adjacent)
- Airway remodeling leads to Chronic obstructive pulmonary disease (adjacent)